Transferred to
EC 1.99.1.11
